CreCB Two-Component Signal Transduction System

Organism: Escherichia coli K-12 MG1655
Source: EcoCyc 27.1

Reaction steps:
1. ATP [in] + sensor histidine kinase CreC [membrane] => ADP [in] + CreC-N-phospho-L-histidine [membrane] (EC 2.7.13.3; CREC-RXN; location: inner membrane (sensu Gram-negative Bacteria))
   no enzyme is linked to this step in the database
2. CreC-N-phospho-L-histidine [membrane] + DNA-binding transcriptional regulator CreB [in] => DNA-binding transcriptional regulator CreB-phosphorylated [in] + sensor histidine kinase CreC [membrane] (EC 2.7.99; CREB-RXN; location: inner membrane (sensu Gram-negative Bacteria))
   no enzyme is linked to this step in the database

Genes (2): creB, creC

Identifier: PWY0-1487
Synonyms: CreCB
Pathway class: Signal transduction pathways
Evidence: experimental
References: PMID 11062187, 20418396, 12897016, 12366850, 2228961, 15522865

Summary:
The CreCB two-component system consists of the membrane associated histidine kinase CreC and its cognate reponse regulator - the transcription factor, CreB. The CreCB regulon includes genes with diverse functions leading to the suggestion that it is a global regulator [PMID 11350954]. CreCB regulates the expression of target genes when cells are fermenting glucose and during aerobic growth in minimal media containing short chain carbon sources (formate, acetate, lactate, pyruvate and malate); CreCB is not activated during growth in complex media [PMID 18375564]. 

cre: catabolite regulatory; carbon source responsive [PMID 18375564]
